Polyglycerolphosphate lipoteichoic acid
KEGG glycan G13184
Also called: (DAG)1 (Glc)2 (Gro)2 (*)1 (P)2

Properties:
  Composition: (DAG)1 (Glc)2 (Gro)2 (*)1 (P)2

Pathways:
  Teichoic acid biosynthesis (map00552)

References:
  Reichmann NT and Grundling A. Location, synthesis and function of glycolipids and polyglycerolphosphate lipoteichoic acid in Gram-positive bacteria of the phylum Firmicutes. FEMS Microbiol Lett 319:97-105 (2011) PMID:21388439
